Type: complex
Organism: Homo sapiens

Targets:
1. [this complex] up-regulates DNA_replication (phenotype) (indirect). PMID 19946136

Regulator: MCM
Identifier: SIGNOR-C268
Members: MCM3, MCM4, MCM5, MCM7, MCM2, MCM6